# dTDP-3-amino-4,6-dideoxy-3,4-dehydroglucose
KEGG compound C17093

Properties
Formula: C16H25N3O13P2
Exact mass: 529.0863
Mol weight: 529.3295

Cross-references
PubChem: 96023568
ChEBI: 80922
NIKKAJI: J2.805.645A
